Mechanism by which pathogenic infection causes cell necroptosis
Necroptosis in Pneumonia: Therapeutic Strategies and Future Perspectives. Xiuzhen Mei, et al. Viruses. 2024 Jan;16(1). PMC10818625, F1

The mechanism by which pathogenic infection causes cell necroptosis. Pathogens trigger the necroptosis signaling pathway by activating multiple death receptors on the cell surface. The binding of TNF-α to TNFR triggers three different signaling responses: NF-κB activation, apoptosis or necroptosis. Respiratory syncytial virus (RSV), Mycoplasma hyopneumoniae and Mycobacterium tuberculosis (MTB) can induce cells to secrete TNF-α, thereby inducing the formation of RIPK1-RIPK3-MLKL necrosomes in cells and triggering necroptosis. MTB also prevents NF-κB activation by inhibiting RIPK1 ubiquitination. Death ligands, including FasL and TRAIL, trigger necroptosis by inducing necrosome formation by binding to the corresponding death receptors. SARS-CoV-2 activates IFNR by secreting IFN-γ and triggers necrosome formation through JAK-STAT1 to induce cell necroptosis. Streptococcus pneumoniae releases the pore-forming toxin pneumolysin (Ply) to induce cell damage and ion dysregulation, thereby triggering the formation of necrosomes in a death receptor-independent manner. Lipopolysaccharide (LPS) and double-stranded RNA (dsRNA) activate necroptosis through TRIF-mediated necrosome complex formation. SSL10 secreted by Staphylococcus aureus (SA) binds to TNFR and induces cell necroptosis by activating the RIPK1-RIPK3-MLKL and RIPK3-CaMKII mitochondrial permeability transition pore pathways. The Z-RNA produced by intracellular replication of Influenza Avirus (IAV) binds to ZBP1, leading to RIPK1-independent necroptosis through the ZBP1-RIPK3 complex

Candidate Homo sapiens genes, from OCR of the figure and alias matching: IFNR, FAS, TLR4, RIPK3, MLKL, TLR3, JAK1, FADD, JAK2, TRADD, TRAF2, RIPK1, STAT1, TAB2, TAB3, IRF1, ZBP1
